MNXR100640: Histamine secretion via secretory vesicle (ATP driven)

Reaction: 2 H(+) [side 1] + 2 ADP [side 1] + 3 histamine [side 2] + 2 phosphate [side 1] = 2 ATP [side 1] + 3 histamine [side 1] + 2 H2O [side 1]
Mass and charge balanced. Transport between compartments.
Compounds:
- H(+) (MNXM1; mnx:PROTON), H, charge 1, SMILES [H+]
- ADP (MNXM40333; chebi:456216), C10H12N5O10P2, charge -3, SMILES NC1=NC=NC2=C1N=CN2[C@@H]1O[C@H](COP(=O)([O-])OP(=O)([O-])[O-])[C@@H](O)[C@H]1O
- histamine (MNXM635; chebi:58432), C5H10N3, charge 1, SMILES [NH3+]CCC1=CNC=N1
- phosphate (MNXM9; chebi:43474), HO4P, charge -2, SMILES [H]OP(=O)([O-])[O-]
- ATP (MNXM3; chebi:30616), C10H12N5O13P3, charge -4, SMILES NC1=NC=NC2=C1N=CN2[C@@H]1O[C@H](COP(=O)([O-])OP(=O)([O-])OP(=O)([O-])[O-])[C@@H](O)[C@H]1O
- H2O (WATER; mnx:WATER), H2O, charge 0, SMILES [H]O[H]

The same reaction in each source database:
- BiGG HISTAVESSEC (Histamine secretion via secretory vesicle (ATP driven)): 2 ADP C10H12N5O10P2 [cytosol] + 2 H+ [cytosol] + 2 Phosphate [cytosol] + 3 Histamine extracellular [extracellular] = 2 ATP C10H12N5O13P3 [cytosol] + 2 H2O H2O [cytosol] + 3 Histamine extracellular [cytosol]
